PBX3 (pre-B-cell leukemia homeobox 3)
Signalling relations curated in SPIKE. Organism: Homo sapiens.

- Interacts with: AGTRAP (IP) [PMID 16189514]